# snRNP-free U1A (SF-A) complex

Organism: Homo sapiens

## Subunits
Probable ATP-dependent RNA helicase DDX5 (DDX5, UniProt P17844), EC 3.6.4.13. Involved in the alternative regulation of pre-mRNA splicing; its RNA helicase activity is necessary for increasing tau exon 10 inclusion and occurs in a RBM4-dependent manner. Binds to the tau pre-mRNA in the stem-loop region downstream of exon 10. The rate of ATP hydrolysis is highly stimulated by single-stranded RNA. Involved in transcriptional regulation; the function is independent of the RNA helicase activity. Transcriptional coactivator for estrogen receptor ESR1 and androgen receptor AR. Increases ESR1 AF-1 domain-mediated transactivation and ESR1 AF-1 and AF-2 domains transcriptional synergistic activity. Synergizes with DDX17 and SRA1 RNA to activate MYOD1 transcriptional activity and involved in skeletal muscle differentiation. Transcriptional coactivator for p53/TP53 and involved in p53/TP53 transcriptional response to DNA damage and p53/TP53-dependent apoptosis. Transcriptional coactivator for RUNX2 and involved in regulation of osteoblast differentiation. Acts as transcriptional repressor in a promoter-specicic manner; the function probbaly involves association with histone deacetylases, such as HDAC1.
Non-POU domain-containing octamer-binding protein (NONO, UniProt Q15233). DNA- and RNA binding protein, involved in several nuclear processes. Binds the conventional octamer sequence in double stranded DNA. Also binds single-stranded DNA and RNA at a site independent of the duplex site. Involved in pre-mRNA splicing, probably as an heterodimer with SFPQ. Interacts with U5 snRNA, probably by binding to a purine-rich sequence located on the 3' side of U5 snRNA stem 1b. The SFPQ-NONO heteromer associated with MATR3 may play a role in nuclear retention of defective RNAs. The SFPQ-NONO heteromer may be involved in DNA unwinding by modulating the function of topoisomerase I/TOP1. The SFPQ-NONO heteromer may be involved in DNA nonhomologous end joining (NHEJ) required for double-strand break repair and V(D)J recombination and may stabilize paired DNA ends. In vitro, the complex strongly stimulates DNA end joining, binds directly to the DNA substrates and cooperates with the Ku70/G22P1-Ku80/XRCC5 (Ku) dimer to establish a functional preligation complex. Nono is involved in transcriptional regulation. The SFPQ-NONO-NR5A1 complex binds to the CYP17 promoter and regulates basal and cAMP-dependent transcriptional avtivity. NONO binds to an enhancer element in long terminal repeats of endogenous intracisternal A particles (IAPs) and activates transcription
Splicing factor, proline- and glutamine-rich (SFPQ, UniProt P23246). DNA- and RNA binding protein, involved in several nuclear processes. Essential pre-mRNA splicing factor required early in spliceosome formation and for splicing catalytic step II, probably as an heteromer with NONO. Binds to pre-mRNA in spliceosome C complex, and specifically binds to intronic polypyrimidine tracts. Interacts with U5 snRNA, probably by binding to a purine-rich sequence located on the 3' side of U5 snRNA stem 1b. May be involved in a pre-mRNA coupled splicing and polyadenylation process as component of a snRNP-free complex with SNRPA/U1A. The SFPQ-NONO heteromer associated with MATR3 may play a role in nuclear retention of defective RNAs. SFPQ may be involved in homologous DNA pairing; in vitro, promotes the invasion of ssDNA between a duplex DNA and produces a D-loop formation. The SFPQ-NONO heteromer may be involved in DNA unwinding by modulating the function of topoisomerase I/TOP1; in vitro, stimulates dissociation of TOP1 from DNA after cleavage and enhances its jumping between separate DNA helices. The SFPQ-NONO heteromer may be involved in DNA nonhomologous end joining (NHEJ) required for double-strand break repair and V(D)J recombination and may stabilize paired DNA ends; in vitro, the complex strongly stimulates DNA end joining, binds directly to the DNA substrates and cooperates with the Ku70/G22P1-Ku80/XRCC5 (Ku) dimer to establish a functional preligation complex. SFPQ is involved in transcriptional regulation. Transcriptional repression is probably mediated by an interaction of SFPQ with SIN3A and subsequent recruitment of histone deacetylases (HDACs). The SFPQ-NONO/SF-1 complex binds to the CYP17 promoter and regulates basal and cAMP- dependent transcriptional avtivity. SFPQ isoform Long binds to the DNA binding domains (DBD) of nuclear hormone receptors, like RXRA and probably THRA, and acts as transcriptional corepressor in absence of hormone ligands. Binds the DNA sequence 5'-CTGAGTC-3' in the insulin-like growth factor response element (IGFRE) and inhibits IGF-I-stimulated transcriptional activity
U1 small nuclear ribonucleoprotein A (SNRPA, UniProt P09012). Component of the spliceosomal U1 snRNP, which is essential for recognition of the pre-mRNA 5' splice-site and the subsequent assembly of the spliceosome. U1 snRNP is the first snRNP to interact with pre-mRNA. This interaction is required for the subsequent binding of U2 snRNP and the U4/U6/U5 tri-snRNP. SNRPA binds stem loop II of U1 snRNA. In a snRNP-free form (SF-A) may be involved in coupled pre-mRNA splicing and polyadenylation process. May bind preferentially to the 5'-UGCAC-3' motif on RNAs.